# adenosylcobinamide-phosphate guanylyltransferase
KEGG ortholog K19712
Symbol: cobY
EC: 2.7.7.62

Reactions catalysed:
- Adenosyl cobinamide phosphate + GTP <=> Adenosine-GDP-cobinamide + Diphosphate (R05222)

Pathways:
- Porphyrin metabolism (map00860)
- Metabolic pathways (map01100)

Functional classification:
- Enzymes > 2. Transferases > 2.7  Transferring phosphorus-containing groups > 2.7.7  Nucleotidyltransferases > 2.7.7.62  adenosylcobinamide-phosphate guanylyltransferase

Cross-references:
- COG: COG2266
- GO: 0008820

References:
- Otte MM and Escalante-Semerena JC. Biochemical characterization of the GTP:adenosylcobinamide-phosphate guanylyltransferase (CobY) enzyme of the hyperthermophilic archaeon Methanocaldococcus jannaschii. Biochemistry 48:5882-9 (2009) PMID:19489548
